One subsystem of OptFlux repository model iCyc792, a genome-scale metabolic model of an organism that the file does not name: 2 reactions and 2 genes.
The model file names no subsystems; reactions are grouped by the subsystem or pathway that their identifiers have in BiGG, VMH, KEGG or MetaCyc, so a group may be only a fragment of its pathway.

reaction | equation | compartment | EC | gene rule | PMID
5-fluorouridine:phosphate alpha-D-ribosyltransferase | Ribose 1-phosphate + 5-FU <=> H+ + Phosphate + 5-Fluorouridine | cytosol | 2.4.2.3 | PCC7424_1216 | -
5'-deoxy-5-fluorocytidine aminohydrolase | NH3 + Doxifluridine => H2O + H+ + 5'-Deoxy-5-fluorocytidine | cytosol | 3.5.4.5 | PCC7424_2761 | -

Genes: PCC7424_1216, PCC7424_2761

Subsystem: Drug metabolism - other enzymes